Organism: Escherichia coli (strain SMS-3-5 / SECEC)

Member: 8-amino-7-oxononanoate synthase, gene bioF (EcSMS35_0799), UniProt B1LM67, EC 2.3.1.47
  6-carboxyhexanoyl-[ACP] + L-alanine + H(+) = (8S)-8-amino-7-oxononanoate + holo-[ACP] + CO2 [RHEA:42288]
  Cofactors: pyridoxal 5'-phosphate
  Evidence for the pathway: by sequence model
Member: Pimeloyl-[acyl-carrier protein] methyl ester esterase, gene bioH (EcSMS35_3693), UniProt B1LHL2, EC 3.1.1.85
  6-carboxyhexanoyl-[ACP] methyl ester + H2O = 6-carboxyhexanoyl-[ACP] + methanol + H(+) [RHEA:42700]
  Location: Cytoplasm
  Function: The physiological role of BioH is to remove the methyl group introduced by BioC when the pimeloyl moiety is complete. It allows to synthesize pimeloyl-ACP via the fatty acid synthetic pathway through the hydrolysis of the ester bonds of pimeloyl-ACP esters.
  Evidence for the pathway: by sequence model

Sub-pathway: biotin from 7,8-diaminononanoate
Step 2 of 2: Biotin synthase, gene bioB (EcSMS35_0798), UniProt B1LM66, EC 2.8.1.6
  (4R,5S)-dethiobiotin + (sulfur carrier)-SH + 2 reduced [2Fe-2S]-[ferredoxin] + 2 S-adenosyl-L-methionine = (sulfur carrier)-H + biotin + 2 5'-deoxyadenosine + 2 L-methionine + 2 oxidized [2Fe-2S]-[ferredoxin] [RHEA:22060]
  Cofactors: [4Fe-4S] cluster, [2Fe-2S] cluster
  Evidence for the pathway: by sequence model

Pathway: biotin biosynthesis (cofactor biosynthesis) in Escherichia coli (strain SMS-3-5 / SECEC).
